MNXR112071: acetyl-CoA:monoterpenol O-acetyltransferase

Reaction: acetyl-CoA (MNXM1104266) + (-)-menthol (MNXM1346) = (-)-Menthyl acetate (MNXM12056) + CoA (MNXM727276)
Mass and charge balanced.
EC numbers: 2.3.1.69 (monoterpenol O-acetyltransferase)

The same reaction in each source database:
- KEGG R08530 (acetyl-CoA:monoterpenol O-acetyltransferase): Acetyl-CoA + (-)-Menthol <=> CoA + (-)-Menthyl acetate
- ModelSEED rxn12171 (Acetyl-CoA:monoterpenol O-acetyltransferase; R08530): Acetyl-CoA + L-Menthol = CoA + Menthyl acetate
